Pathway figure: Schematic overview of the impact of HDACi on DSB signalling, HR and NHEJ DNA repair pathways
Paper: Histone deacetylase inhibitors as radiosensitisers: effects on DNA damage signalling and repair. B Groselj, et al. Br J Cancer. 2013 Mar 5;108(4):748-754. PMC3590661, F1
Candidate Homo sapiens genes, from OCR of the figure and alias matching: RAD51, ATM, RAD50, MRE11, BRCA1, BRCA2, H2AX
Candidate Mus musculus genes, from OCR of the figure and alias matching: Rad51, Atm, Rad50, Brca1, Brca2, H2ax

Caption: Schematic overview of the impact of HDACi on DSB signalling, HR and NHEJ DNA repair pathways. HDACi downregulate the major HR (above) and NHEJ (below) pathway proteins. Art=Artemis; Ku=Ku70/Ku80; Lig. IV complex=ligase IV/XRCC1/XLF; NaB=sodium butyrate; TSA=trichostatin A; VPA=valproic acid. *HDACi downregulate the levels of mRNA.
